ADORA2A: pathway-derived functional interactions
Reactome functional interaction network. Organism: Homo sapiens.

- ADORA2A acts on [activation] SFTPB, SFTPC.
- ADORA2A acts on and is inhibited (-) by [activation, inhibition] ADGRF5.
- ADORA2A is acted on by [catalysis, same complex, shared input] GNAS, GNB1, GNG2.
- ADORA2A is acted on by [catalysis, shared input] ADORA2B.
- ADORA2A is functionally linked, without direction, to [same complex, shared input] NTRK1, NTRK2.
- ADORA2A is functionally linked, without direction, to [same reaction] ADRA2A, ADRA2C, P2RY2.